Regulation of hepatocyte differentiation enabled by slc2a2 Drer
Organism: Danio rerio
Type: Gene Ontology causal activity model

Activities:
1. activity of slc2a2 [mutant phenotype: PMID 40279337]
   is causally upstream of or within regulation of hepatocyte differentiation [mutant phenotype: PMID 40279337]

Gene products: slc2a2